Operon: asnB
Organism: Escherichia coli K-12 MG1655
Source: RegulonDB 14.5
Location: 697513-699177, reverse strand
Promoter sequences: the transcription start is the capital letter

Genes in order:
1. asnB (b0674): asparagine synthetase B

Transcription units:
- asnB, from promoter asnBp, start -45 from asnB, sequence tttattttttcaccgccaaatcgcttgcgcacagtgctgctttgcggcatttttttaaacAagcaaacacaacaagcaaca; activated by GadX; repressed by GcvB. Weak evidence.
